Apoptosis and necrosis pathways
Fundamental Mechanisms of Regulated Cell Death and Implications for Heart Disease. Dominic P. Del Re, et al. Physiol Rev. 2019 Oct 1;99(4):1765-1817. PMC6890986, F1

Overview of apoptosis and necrosis pathways. Both apoptosis and necrosis can be mediated through pathways that involve death receptors or mitochondria, resulting in four distinct pathways: 1) death receptor-mediated apoptosis, 2) death receptor-mediated necrosis (necroptosis), 3) mitochondrial-mediated apoptosis, and 4) mitochondrial-mediated necrosis. Regardless of upstream signaling, apoptosis in both pathways leads to activation of the cysteine-dependent proteases, called caspases. In death receptor-mediated apoptosis, binding of death ligands to their cognate receptors results in the formation of sequential protein complexes (complexes I and II). In the latter, caspase-8 (or -10, not shown) is activated. These caspases then cleave and activate downstream caspases, such as -3 and -7. In mitochondrial-mediated apoptosis, caspases are activated in a cytosolic complex (not shown) whose formation is triggered by cytochrome c. Cytochrome c gains access to the cytosol following permeabilization of the outer mitochondrial membrane, which is mediated by B cell lymphoma-2 (BCL-2)-associated X protein (BAX) and BCL-2 antagonist/killer 1 (BAK). In contrast to caspases in apoptosis, a single unifying mechanism has not yet been identified for downstream necrosis signaling that is common to both death receptor and mitochondrial pathways. In necroptosis, activation of the serine/threonine kinases receptor interacting protein kinase 1 (RIPK1) and RIPK3 is critical. RIPK3 then phosphorylates and activates a pseudokinase called mixed lineage kinase-like domain (MLKL), which oligomerizes and permeabilizes the plasma membrane to induce necroptosis. The critical event in the induction of mitochondrial necrosis is Ca2+-triggered opening of the mitochondrial permeability transition pore (mPTP) in the inner mitochondrial membrane. This opening causes rapid dissipation of the proton gradient across the inner membrane that drives ATP synthesis leading to energetic deficits. However, the precise mechanism leading to plasma membrane dysfunction in this pathway is unclear (see text).

Automatic matches of the figure's words to Homo sapiens gene names (unchecked): RIPK1, RIPK3, MLKL, BAX
